Candidate Homo sapiens genes, from OCR of the figure and alias matching: SRC, CDC42, SHB, BAD

Caption: Scheme depicting the possible mechanism of VEGFR-2-mediated vascular effects (cell proliferation, survival, migration, and enhanced permeability) related to vascular formation. VEGFR-2 is composed of an extracellular domain containing seven immunoglobulin-like domains, a transmembrane domain, and an intracellular domain of two kinase domains separated by a kinase-insert domain. The binding of the VEGF dimer to the receptor leads to the dimerization and autophosphorylation of specific intracellular tyrosine residues of the receptors. The phosphorylation of Y1175 recruits PLCγ, resulting in DAG release and activation of PKC and the Raf-MEK-ERK 1/2 signaling pathway and thus in stimulated cell proliferation. The phosphorylated Y1175 may also recruit adaptor protein Shb, which leads to activation of PI3K-PKB signaling; consequently, BAD and caspase are suppressed, which results in increased cell survival. Increased PI3K-PKB activity increases eNOS-dependent NO production, resulting in increased cell permeability, which facilitates angiogenesis through providing a proangiogenic extracellular environment. The phosphorylation of Y951 provides a binding site for TSAd, which causes the activation of Src, leading to increased cell migration and permeability. Increased cell migration also results from activation of Cdc42-p38 MAPK as a result of the phosphorylation of Y1214 and the formation of the Nck-Fyn complex. Solid arrows indicate activation and dashed arrows inhibition. BAD: B-cell lymphoma 2-associated death promoter; Cdc42: cell division cycle 42; DAG: diacylglycerol; eNOS: endothelial nitric oxide synthase; ERK 1/2: extracellular signal–regulated protein kinase 1 and 2; Fyn: proto-oncogene tyrosine-protein kinase Fyn; MEK: mitogen-activated protein kinase; Nck: Nck adaptor protein 1; NO, nitric oxide; p38 MAPK: p38 mitogen-activated protein kinase; PI3K: phosphatidylinositol-4,5-bisphosphate 3-kinase; PKB: protein kinase B, also known as Akt; PKC: protein kinase C; PLCγ: phosphoinositide phospholipase C-γ; Raf: rapidly accelerated fibrosarcoma kinases; Shb: SH2-domain-containing adaptor protein B; Src: tyrosine-protein kinase CSK; TSAd: T cell-specific adaptor molecule; VEGF: vascular endothelial growth factor; VEGFR-2: VEGF receptor 2.
Paper: Unique aspects of the developing lung circulation: structural development and regulation of vasomotor tone. Yuangsheng Gao, et al. Pulm Circ. 2016 Dec;6(4):407-425. PMC5130074, F1
Pathway figure: Scheme depicting the possible mechanism of VEGFR-2-mediated vascular effects (cell proliferation, survival, migration, and enhanced permeability) related to vascular formation
